Curated chemical-gene interactions, Comparative Toxicogenomics Database
Organism: Homo sapiens

The compound results in increased expression of protein:
- ADAM10, ADAM9, PSEN1 (PMID 19476501)
- CDKN1A (PMID 15014036)

The compound results in increased expression of mRNA:
- IL12A, IL12B, IL23A (PMID 15516327)

The compound affects the localization of protein:
- BACE1 (PMID 19476501)
- SLC22A9 (PMID 17341544)

The compound results in increased secretion of protein modified form:
- APP (PMID 19476501)

The compound results in decreased expression of protein:
- PRKCA (PMID 17171646)

The compound results in increased expression of protein modified form:
- PSEN1 (PMID 19476501)

The compound results in decreased activity of protein:
- SLC22A9 (PMID 17341544)

Interactions in context:
- Go 6976 inhibits the reaction [the compound results in increased secretion of APP protein modified form] (PMID 19476501)
- Go 6976 inhibits the reaction [the compound affects the localization of BACE1 protein] (PMID 19476501)
- the compound inhibits the reaction [alvocidib inhibits the reaction [romidepsin results in increased expression of CDKN1A protein]] (PMID 15014036)
- the compound inhibits the reaction [Homocysteine results in increased phosphorylation of MAPK1 protein] (PMID 16251475)
- the compound promotes the reaction [Homocysteine results in increased phosphorylation of MAPK1 protein] (PMID 16251475)
- the compound inhibits the reaction [Homocysteine results in increased phosphorylation of MAPK3 protein] (PMID 16251475)
- the compound promotes the reaction [Homocysteine results in increased phosphorylation of MAPK3 protein] (PMID 16251475)
- Go 6976 inhibits the reaction [the compound results in increased expression of PSEN1 protein] (PMID 19476501)
- Staurosporine inhibits the reaction [the compound affects the localization of SLC22A9 protein] (PMID 17341544)
- Staurosporine inhibits the reaction [the compound results in decreased activity of SLC22A9 protein] (PMID 17341544)

Effects on cell and tissue processes:
- the compound inhibits the reaction [alvocidib promotes the reaction [romidepsin results in increased apoptotic process]], in Epithelium, Cell Line, Tumor (PMID 15014036)

Compound: Phorbol 12,13-Dibutyrate (MeSH D015240)
